Reaction: 2 3 2'3' Tetrakis beta hydroxymyristoyl D glucosaminyl 1 6 beta D glucosamine 1 4' bisphosphate = Periplasmic lipid A binding protein + lipid IVA (E. coli)
Not balanced or not checked.
Compounds:
- 2 3 2'3' Tetrakis beta hydroxymyristoyl D glucosaminyl 1 6 beta D glucosamine 1 4' bisphosphate (MNXM1093290; biggM:lipidA_LptA)
- Periplasmic lipid A binding protein (MNXM148424; biggM:LptA)
- lipid IVA (E. coli) (MNXM731760; chebi:58603), C68H126N2O23P2, charge -4, SMILES CCCCCCCCCCC[C@@H](O)CC(=O)N[C@H]1[C@H](OC[C@H]2O[C@H](OP(=O)([O-])[O-])[C@H](NC(=O)C[C@H](O)CCCCCCCCCCC)[C@@H](OC(=O)C[C@H](O)CCCCCCCCCCC)[C@@H]2O)O[C@H](CO)[C@@H](OP(=O)([O-])[O-])[C@@H]1OC(=O)C[C@H](O)CCCCCCCCCCC

The same reaction in each source database:
- BiGG: 2 3 2'3' Tetrakis beta hydroxymyristoyl  D glucosaminyl 1 6 beta D glucosamine 1 4' bisphosphate C68H126N2O23P2 = Periplasmic lipid A binding protein + 2,3,2'3'-Tetrakis(beta-hydroxymyristoyl)-D-glucosaminyl-1,6-beta-D-glucosamine 1,4'-bisphosphate

Names: Lipid IVa periplasm transport via vector periplasm to extracellular

Source identifiers: BiGG LIPIDAt1ex
MetaNetX MNXR159205
